Receptor: Adam|Adam2
Organism: Mus musculus

Ligands in cell-cell communication lists:
1. Itga4+Itgb7: listed by Baccin 2020; membrane ligand; curators' verdict: correct